# CXCL9
Organism: Homo sapiens
Protein name: C-X-C motif chemokine 9

Receptors in cell-cell communication lists:
- CXCR3 (C-X-C chemokine receptor type 3): listed by Baccin 2019 (via LIANA), CellCall (via LIANA), CellChatDB (via LIANA), CellChatDB v2, CellPhoneDB (via LIANA), CellPhoneDB v5, CellTalkDB, Cellinker (via LIANA), ConnectomeDB2025, Guide to Pharmacology (via LIANA), ICELLNET (via LIANA), ICELLNET v2, Kirouac 2010 (via LIANA), LIANA consensus, LRdb, NicheNet v1, NicheNet v2, OmniPath ligrecextra, Pavlicev 2017, Qiao 2014, Ramilowski 2015, connectomeDB2020, iTALK; CXCL signalling; secreted signaling; KEGG: hsa04060; Signaling by Chemokines; ligand-receptor; Chemokine: CXC; secreted ligand; literature supported; stimulation; cytokine; PMID 24218476, 12884299, 10699158, 9064356, 9660793, 15761110, 12782716, 10556837, 12750173, 9625760, 11259614
- CCR3 (C-C chemokine receptor type 3): listed by Baccin 2019 (via LIANA), CellCall (via LIANA), CellTalkDB, Cellinker (via LIANA), ConnectomeDB2025, Guide to Pharmacology (via LIANA), ICELLNET (via LIANA), ICELLNET v2, LIANA consensus, LRdb, NicheNet v1, NicheNet v2, OmniPath ligrecextra, Qiao 2014, Ramilowski 2015, connectomeDB2020, iTALK; Chemokine: CXC; secreted ligand; literature supported; inhibition; cytokine; PMID 22633458, 11110785
- DPP4 (Dipeptidyl peptidase 4): listed by CellPhoneDB (via LIANA), CellPhoneDB v5, CellTalkDB, Cellinker (via LIANA), LIANA consensus, NicheNet v2, Qiao 2014; Signaling by Chemokines; ligand-receptor; PMID 24218476
- ACKR1 (Atypical chemokine receptor 1): listed by CellChatDB (via LIANA), CellChatDB v2, Cellinker (via LIANA), ConnectomeDB2025, LIANA consensus, NicheNet v2; CXCL signalling; secreted signaling; PMID 26740381, 15358176
- ADRA2A (Alpha-2A adrenergic receptor): listed by CellTalkDB, LIANA consensus, LRdb, NicheNet v1, OmniPath ligrecextra; predicted; PMID 32196115
- GRM7 (Metabotropic glutamate receptor 7): listed by CellTalkDB, LIANA consensus, LRdb, NicheNet v1, OmniPath ligrecextra; predicted; PMID 32196115
- MTNR1A (Melatonin receptor type 1A): listed by CellTalkDB, LIANA consensus, LRdb, NicheNet v1, OmniPath ligrecextra; predicted; PMID 32196115
- FCGR2A (Low affinity immunoglobulin gamma Fc region receptor II-a): listed by CellPhoneDB (via LIANA), CellTalkDB, LIANA consensus; PMID 32103204
- KIR2DL3 (Killer cell immunoglobulin-like receptor 2DL3): listed by CellPhoneDB (via LIANA), CellTalkDB, LIANA consensus; PMID 32103204
- ACKR3 (Atypical chemokine receptor 3): listed by NicheNet v1; predicted
- ACKR5 (Atypical chemokine receptor 5): listed by ConnectomeDB2025; PMID 35013216
- ADORA1 (Adenosine receptor A1): listed by NicheNet v1; predicted
- ADORA3 (Adenosine receptor A3): listed by NicheNet v1; predicted
- ADRA2B (Alpha-2B adrenergic receptor): listed by NicheNet v1; predicted
- ADRA2C (Alpha-2C adrenergic receptor): listed by NicheNet v1; predicted
- AGTR2 (Type-2 angiotensin II receptor): listed by NicheNet v1; predicted
- APLNR (Apelin receptor): listed by NicheNet v1; predicted
- BDKRB1 (B1 bradykinin receptor): listed by NicheNet v1; predicted
- BDKRB2 (B2 bradykinin receptor): listed by NicheNet v1; predicted
- C3AR1 (C3a anaphylatoxin chemotactic receptor): listed by NicheNet v1; predicted
- C5AR1 (C5a anaphylatoxin chemotactic receptor 1): listed by NicheNet v1; predicted
- CASR (Extracellular calcium-sensing receptor): listed by NicheNet v1; predicted
- CCR1 (C-C chemokine receptor type 1): listed by NicheNet v1; predicted
- CCR10 (C-C chemokine receptor type 10): listed by NicheNet v1; predicted
- CCR2 (C-C chemokine receptor type 2): listed by NicheNet v1; predicted
- CCR4 (C-C chemokine receptor type 4): listed by NicheNet v1; predicted
- CCR5 (C-C chemokine receptor type 5): listed by NicheNet v1; predicted
- CCR6 (C-C chemokine receptor type 6): listed by NicheNet v1; predicted
- CCR7 (C-C chemokine receptor type 7): listed by NicheNet v1; predicted
- CCR8 (C-C chemokine receptor type 8): listed by NicheNet v1; predicted
- CCR9 (C-C chemokine receptor type 9): listed by NicheNet v1; predicted
- CHRM2 (Muscarinic acetylcholine receptor M2): listed by NicheNet v1; predicted
- CHRM4 (Muscarinic acetylcholine receptor M4): listed by NicheNet v1; predicted
- CNR1 (Cannabinoid receptor 1): listed by NicheNet v1; predicted
- CNR2 (Cannabinoid receptor 2): listed by NicheNet v1; predicted
- CXCR1 (C-X-C chemokine receptor type 1): listed by NicheNet v1; predicted
- CXCR2 (C-X-C chemokine receptor type 2): listed by NicheNet v1; predicted
- CXCR4 (C-X-C chemokine receptor type 4): listed by NicheNet v1; predicted
- CXCR5 (C-X-C chemokine receptor type 5): listed by NicheNet v1; predicted
- CXCR6 (C-X-C chemokine receptor type 6): listed by NicheNet v1; predicted
- DRD2 (Dopamine receptor D2): listed by NicheNet v1; predicted
- DRD3 (Dopamine receptor D3): listed by NicheNet v1; predicted
- DRD4 (Dopamine receptor D4): listed by NicheNet v1; predicted
- FPR1 (N-formyl peptide receptor 1): listed by NicheNet v1; predicted
- FPR2 (N-formyl peptide receptor 2): listed by NicheNet v1; predicted
- GABBR1 (Gamma-aminobutyric acid type B receptor subunit 1): listed by NicheNet v1; predicted
- GABBR2 (Gamma-aminobutyric acid type B receptor subunit 2): listed by NicheNet v1; predicted
- GALR1 (Galanin receptor type 1): listed by NicheNet v1; predicted
- GALR2 (Galanin receptor type 2): listed by NicheNet v1; predicted
- GALR3 (Galanin receptor type 3): listed by NicheNet v1; predicted
- GPER1 (G protein-coupled estrogen receptor 1): listed by NicheNet v1; predicted
- GPR17 (Uracil nucleotide/cysteinyl leukotriene receptor): listed by NicheNet v1; predicted
- GPR18 (N-arachidonyl glycine receptor): listed by NicheNet v1; predicted
- GPR55 (G protein-coupled receptor 55): listed by NicheNet v1; predicted
- GRM2 (Metabotropic glutamate receptor 2): listed by NicheNet v1; predicted
- GRM3 (Metabotropic glutamate receptor 3): listed by NicheNet v1; predicted
- GRM4 (Metabotropic glutamate receptor 4): listed by NicheNet v1; predicted
- GRM6 (Metabotropic glutamate receptor 6): listed by NicheNet v1; predicted
- GRM8 (Metabotropic glutamate receptor 8): listed by NicheNet v1; predicted
- HCAR1 (Hydroxycarboxylic acid receptor 1): listed by NicheNet v1; predicted
- HCAR2 (Hydroxycarboxylic acid receptor 2): listed by NicheNet v1; predicted
- HCAR3 (Hydroxycarboxylic acid receptor 3): listed by NicheNet v1; predicted
- HRH3 (Histamine H3 receptor): listed by NicheNet v1; predicted
- HRH4 (Histamine H4 receptor): listed by NicheNet v1; predicted
- HTR1A (5-hydroxytryptamine receptor 1A): listed by NicheNet v1; predicted
- HTR1B (5-hydroxytryptamine receptor 1B): listed by NicheNet v1; predicted
- HTR1D (5-hydroxytryptamine receptor 1D): listed by NicheNet v1; predicted
- HTR1F (5-hydroxytryptamine receptor 1F): listed by NicheNet v1; predicted
- HTR5A (5-hydroxytryptamine receptor 5A): listed by NicheNet v1; predicted
- LPAR1 (Lysophosphatidic acid receptor 1): listed by NicheNet v1; predicted
- LPAR2 (Lysophosphatidic acid receptor 2): listed by NicheNet v1; predicted
- LPAR3 (Lysophosphatidic acid receptor 3): listed by NicheNet v1; predicted
- LPAR5 (Lysophosphatidic acid receptor 5): listed by NicheNet v1; predicted
- MCHR1 (Melanin-concentrating hormone receptor 1): listed by NicheNet v1; predicted
- MTNR1B (Melatonin receptor type 1B): listed by NicheNet v1; predicted
- NMUR1 (Neuromedin-U receptor 1): listed by NicheNet v1; predicted
- NMUR2 (Neuromedin-U receptor 2): listed by NicheNet v1; predicted
- NPBWR1 (Neuropeptides B/W receptor type 1): listed by NicheNet v1; predicted
- NPY1R (Neuropeptide Y receptor type 1): listed by NicheNet v1; predicted
- NPY2R (Neuropeptide Y receptor type 2): listed by NicheNet v1; predicted
- NPY4R (Neuropeptide Y receptor type 4): listed by NicheNet v1; predicted
- NPY5R (Neuropeptide Y receptor type 5): listed by NicheNet v1; predicted
- OPRD1 (Delta-type opioid receptor): listed by NicheNet v1; predicted
- OPRK1 (Kappa-type opioid receptor): listed by NicheNet v1; predicted
- OPRL1 (Nociceptin receptor): listed by NicheNet v1; predicted
- OPRM1 (Mu-type opioid receptor): listed by NicheNet v1; predicted
- OXGR1 (2-oxoglutarate receptor 1): listed by NicheNet v1; predicted
- P2RY12 (P2Y purinoceptor 12): listed by NicheNet v1; predicted
- P2RY13 (P2Y purinoceptor 13): listed by NicheNet v1; predicted
- P2RY14 (P2Y purinoceptor 14): listed by NicheNet v1; predicted
- P2RY4 (P2Y purinoceptor 4): listed by NicheNet v1; predicted
- PTGDR2 (Prostaglandin D2 receptor 2): listed by NicheNet v1; predicted
- PTGER3 (Prostaglandin E2 receptor EP3 subtype): listed by NicheNet v1; predicted
- RXFP3 (Relaxin-3 receptor 1): listed by NicheNet v1; predicted
- RXFP4 (Relaxin-3 receptor 2): listed by NicheNet v1; predicted
- S1PR1 (Sphingosine 1-phosphate receptor 1): listed by NicheNet v1; predicted
- S1PR2 (Sphingosine 1-phosphate receptor 2): listed by NicheNet v1; predicted
- S1PR3 (Sphingosine 1-phosphate receptor 3): listed by NicheNet v1; predicted
- S1PR4 (Sphingosine 1-phosphate receptor 4): listed by NicheNet v1; predicted
- S1PR5 (Sphingosine 1-phosphate receptor 5): listed by NicheNet v1; predicted
- SSTR1 (Somatostatin receptor type 1): listed by NicheNet v1; predicted
- SSTR2 (Somatostatin receptor type 2): listed by NicheNet v1; predicted
- SSTR3 (Somatostatin receptor type 3): listed by NicheNet v1; predicted
- SSTR4 (Somatostatin receptor type 4): listed by NicheNet v1; predicted
- SSTR5 (Somatostatin receptor type 5): listed by NicheNet v1; predicted
- SUCNR1 (Succinate receptor 1): listed by NicheNet v1; predicted
- TAS2R1 (Taste receptor type 2 member 1): listed by NicheNet v1; predicted
- TAS2R10 (Taste receptor type 2 member 10): listed by NicheNet v1; predicted
- TAS2R13 (Taste receptor type 2 member 13): listed by NicheNet v1; predicted
- TAS2R14 (Taste receptor type 2 member 14): listed by NicheNet v1; predicted
- TAS2R16 (Taste receptor type 2 member 16): listed by NicheNet v1; predicted
- TAS2R3 (Taste receptor type 2 member 3): listed by NicheNet v1; predicted
- TAS2R31 (Taste receptor type 2 member 31): listed by NicheNet v1; predicted
- TAS2R38 (Taste receptor type 2 member 38): listed by NicheNet v1; predicted
- TAS2R39 (Taste receptor type 2 member 39): listed by NicheNet v1; predicted
- TAS2R4 (Taste receptor type 2 member 4): listed by NicheNet v1; predicted
- TAS2R40 (Taste receptor type 2 member 40): listed by NicheNet v1; predicted
- TAS2R41 (Taste receptor type 2 member 41): listed by NicheNet v1; predicted
- TAS2R46 (Taste receptor type 2 member 46): listed by NicheNet v1; predicted
- TAS2R60 (Taste receptor type 2 member 60): listed by NicheNet v1; predicted
- TAS2R7 (Taste receptor type 2 member 7): listed by NicheNet v1; predicted